DAP: innate immunity interactions
Curated in InnateDB. Organism: Homo sapiens.

- Phosphorylation of DAP by MTOR (phosphorylation reaction; MTOR as enzyme, DAP as enzyme target). protein kinase assay, epithelial cell, embryonic kidney cell line, PMID 20537536